Relations of Homo sapiens FBXW7 in Comparative Toxicogenomics Database, through Pathway Commons
Gene-to-gene relations here were derived automatically, often by joining two papers through a shared chemical. They need not mean that one gene acts on the other.

FBXW7 changes the state of CASP3 [PMID 24457827]; MXD1 [PMID 23112173]; MYC [PMID 15103331, 15150404, 17558397, 20046830, 23112173].
FBXW7 controls expression of MYC [PMID 24457827]; RICTOR [PMID 25897075].
FBXW7 has its expression controlled by FBXW7-AS1 [PMID 33656867]; PIN1 [PMID 30093655].
FBXW7 is affected by (-)-demecolcine [PMID 23649840]; Arsenic Trioxide [PMID 24801890, 30093655, 31597699]; N(alpha)-methyl-L-tryptophan [PMID 31054353]; N-methyl-4-phenylpyridinium [PMID 24810058]; Zinc deficiency [PMID 18593933]; aflatoxin B1 [PMID 20106945, 27153756, 28458013, 29445054]; all-trans-retinoic acid [PMID 30093655, 33167477]; aristolochic acid A [PMID 33212167]; benzo[a]pyrene [PMID 19770486, 20064835, 22316170, 27901495, 32234424]; benzo[a]pyrene diol epoxide I [PMID 19150397, 26238291]; bisphenol A [PMID 31601247]; bortezomib [PMID 20977926]; cisplatin [PMID 27392435]; copper(II) sulfate [PMID 19549813]; cycloheximide [PMID 25897075]; cyclophosphamide [PMID 29445054]; cyclosporin A [PMID 25562108]; ethyl methanesulfonate [PMID 23649840]; formaldehyde [PMID 20655997, 23649840]; fulvestrant [PMID 31601247]; methyl methanesulfonate [PMID 23649840]; ozone [PMID 35430440]; paracetamol [PMID 22230336, 33387578]; perfluorohexanesulfonic acid [PMID 25812627, 37995155]; perfluorononanoic acid [PMID 25812627].
FBXW7 is affected by perfluorooctane-1-sulfonic acid [PMID 25812627]; perfluorooctanoic acid [PMID 25812627]; quercetin [PMID 20596804]; trichostatin A [PMID 28542535]; urethane [PMID 28818685]; valproic acid [PMID 29154799].
FBXW7 is in a complex with RICTOR.